Pentose phosphate pathway in Arabidopsis thaliana
Subsystem of OptFlux repository model AraGEM, a genome-scale metabolic model of Arabidopsis thaliana. It holds 29 reactions and 41 genes.

1. phosphoglucomutase, cytoplasmic, putative / glucose phosphomutase, putative, EC 5.4.2.7
   alpha-D-Ribose 1-phosphate <-> D-Ribose 5-phosphate  (cytosol)

2. ribose-phosphate pyrophosphokinase 2 / phosphoribosyl diphosphate synthetase 2 (PRS2), EC 2.7.6.1
   ATP_c + D-Ribose 5-phosphate <-> AMP_c + 5-Phospho-alpha-D-ribose 1-diphosphate  (cytosol)
   Genes: PRS2 or AT2G35390 or AT2G44530

3. pfkB-type carbohydrate kinase family protein, EC 2.7.1.15
   ATP_c + D-Ribose <-> ADP_c + D-Ribose 5-phosphate  (cytosol)
   Genes: AT1G17160

4. pfkB-type carbohydrate kinase family protein, EC 2.7.1.15
   2-Deoxy-D-ribose 5-phosphate + ADP_c <-> Deoxyribose + ATP_c  (cytosol)
   Genes: AT1G17160

5. shikimate kinase family protein, EC 2.7.1.12
   ATP_c + D-Gluconic acid -> ADP_c + 6-Phospho-D-gluconate  (cytosol)
   Genes: AT2G16790

6. 6-phosphogluconate dehydrogenase family protein, EC 1.1.1.44
   6-Phospho-D-gluconate + NADP+ -> D-Ribulose 5-phosphate + CO2_c + NADPH + H+_c  (cytosol)
   Genes: AT1G64190 or AT3G02360 or AT5G41670

7. ribose 5-phosphate isomerase-related, EC 5.3.1.6
   D-Ribose 5-phosphate <-> D-Ribulose 5-phosphate  (cytosol)
   Genes: RSW10 or RPI2 or EMB3119

8. ribulose-phosphate 3-epimerase, cytosolic, putative / pentose-5-phosphate 3-epimerase, putative, EC 5.1.3.1
   D-Ribulose 5-phosphate <-> D-Xylulose 5-phosphate  (cytosol)
   Genes: AT1G63290 or AT3G01850 or RPE

9. transketolase, putative, EC 2.2.1.1
   D-Sedoheptulose 7-phosphate + (2R)-2-Hydroxy-3-(phosphonooxy)-propanal_c <-> D-Ribose 5-phosphate + D-Xylulose 5-phosphate  (cytosol)
   Genes: AT2G45290 or AT3G60750

10. transketolase, putative, EC 2.2.1.1
   beta-D-Fructose 6-phosphate + (2R)-2-Hydroxy-3-(phosphonooxy)-propanal_c <-> D-Erythrose 4-phosphate + D-Xylulose 5-phosphate  (cytosol)
   Genes: AT2G45290 or AT3G60750

11. Sedoheptulose-7-phosphate:D-glyceraldehyde-3-phosphate glyceronetransferase, EC 2.2.1.2
   D-Sedoheptulose 7-phosphate + (2R)-2-Hydroxy-3-(phosphonooxy)-propanal_c <-> D-Erythrose 4-phosphate + beta-D-Fructose 6-phosphate  (cytosol)
   Genes: AT1G12230 or TRA2

12. glucose-6-phosphate isomerase, putative, EC 5.3.1.9
   alpha-D-Glucose 6-phosphate_c <-> beta-D-Fructose 6-phosphate  (cytosol)
   Genes: PGI1 or AT5G42740

13. glucosamine/galactosamine-6-phosphate isomerase family protein, EC 3.1.1.31
   D-Glucono-1,5-lactone 6-phosphate + H2O_c <-> 6-Phospho-D-gluconate  (cytosol)
   Genes: PGL1 or PGL2 or EMB2024 or PGL4 or PGL5

14. fructose-bisphosphate aldolase, putative, EC 4.1.2.13
   beta-D-Fructose 1,6-bisphosphate <-> Glycerone phosphate_c + (2R)-2-Hydroxy-3-(phosphonooxy)-propanal_c  (cytosol)
   Genes: PDE345 or FBA1 or FBA6 or FBA8 or FBA7 or FBA5 or FBA2 or FBA4

15. fructose-bisphosphate aldolase, putative, EC 4.1.2.13
   beta-D-Fructose 1,6-bisphosphate <-> Glycerone phosphate_p + (2R)-2-Hydroxy-3-(phosphonooxy)-propanal_p  (plastid)
   Genes: PDE345 or FBA1 or FBA6 or FBA8 or FBA7 or FBA5 or FBA2 or FBA4

16. transketolase, putative, EC 2.2.1.1
   D-Sedoheptulose 7-phosphate + (2R)-2-Hydroxy-3-(phosphonooxy)-propanal_p <-> D-Ribose 5-phosphate + D-Xylulose 5-phosphate  (plastid)
   Genes: AT2G45290 or AT3G60750

17. ribose 5-phosphate isomerase-related, EC 5.3.1.6
   D-Ribose 5-phosphate <-> D-Ribulose 5-phosphate  (plastid)
   Genes: RSW10 or RPI2 or EMB3119

18. ribulose-phosphate 3-epimerase, cytosolic, putative / pentose-5-phosphate 3-epimerase, putative, EC 5.1.3.1
   D-Ribulose 5-phosphate <-> D-Xylulose 5-phosphate  (plastid)
   Genes: AT1G63290 or AT3G01850 or RPE

19. transketolase, putative, EC 2.2.1.1
   beta-D-Fructose 6-phosphate + (2R)-2-Hydroxy-3-(phosphonooxy)-propanal_p <-> D-Erythrose 4-phosphate + D-Xylulose 5-phosphate  (plastid)
   Genes: AT2G45290 or AT3G60750

20. Sedoheptulose-7-phosphate:D-glyceraldehyde-3-phosphate glyceronetransferase, EC 2.2.1.2
   D-Sedoheptulose 7-phosphate + (2R)-2-Hydroxy-3-(phosphonooxy)-propanal_p <-> D-Erythrose 4-phosphate + beta-D-Fructose 6-phosphate  (plastid)
   Genes: AT1G12230 or TRA2

21. glucose-6-phosphate isomerase, putative, EC 5.3.1.9
   alpha-D-Glucose 6-phosphate_p <-> beta-D-Fructose 6-phosphate  (plastid)
   Genes: PGI1 or AT5G42740

22. glucose-6-phosphate isomerase, putative, EC 5.1.3.15
   alpha-D-Glucose 6-phosphate_p <-> beta-D-Glucose 6-phosphate  (plastid)

23. glucose-6-phosphate 1-dehydrogenase, putative / G6PD, putative, EC 1.1.1.49
   beta-D-Glucose 6-phosphate + NADP+ -> D-Glucono-1,5-lactone 6-phosphate + NADPH + H+_p  (plastid)
   Genes: G6PD4 or G6PD3 or G6PD5 or G6PD2 or G6PD1 or G6PD6

24. glucosamine/galactosamine-6-phosphate isomerase family protein, EC 3.1.1.31
   D-Glucono-1,5-lactone 6-phosphate + H2O_p <-> 6-Phospho-D-gluconate  (plastid)
   Genes: PGL1 or PGL2 or EMB2024 or PGL4 or PGL5

25. 6-phosphogluconate dehydrogenase family protein, EC 1.1.1.44
   6-Phospho-D-gluconate + NADP+ -> D-Ribulose 5-phosphate + CO2_p + NADPH + H+_p  (plastid)
   Genes: AT1G64190 or AT3G02360 or AT5G41670

26. glucose-6-phosphate isomerase, cytosolic (GPI) (phosphoglucose isomerase) (PGI) (phosphohexose isomerase) (PHI) (sp|P34795), EC 5.1.3.15
   alpha-D-Glucose 6-phosphate_c <-> beta-D-Glucose 6-phosphate  (cytosol)

27. glucose-6-phosphate 1-dehydrogenase, putative / G6PD, putative, EC 1.1.1.49
   beta-D-Glucose 6-phosphate + NADP+ -> D-Glucono-1,5-lactone 6-phosphate + NADPH + H+_c  (cytosol)
   Genes: G6PD4 or G6PD3 or G6PD5 or G6PD2 or G6PD1 or G6PD6

28. fructose-1,6-bisphosphatase, putative / D-fructose-1,6-bisphosphate 1-phosphohydrolase, putative / FBPase, putative, EC 3.1.3.11
   beta-D-Fructose 1,6-bisphosphate + H2O_c -> beta-D-Fructose 6-phosphate + Orthophosphate_c  (cytosol)
   Genes: FBP or HCEF1

29. fructose-1,6-bisphosphatase, putative / D-fructose-1,6-bisphosphate 1-phosphohydrolase, putative / FBPase, putative, EC 3.1.3.11
   beta-D-Fructose 1,6-bisphosphate + H2O_p -> beta-D-Fructose 6-phosphate + Orthophosphate_p  (plastid)
   Genes: FBP or HCEF1